A KEGG ortholog group

Functional classification:
  KEGG Orthology (KO) > Brite Hierarchies > Protein families: genetic information processing > Transcription machinery
  Transcription machinery > Eukaryotic type > RNA polymerase I system > Other transcription-related factors > Transcription initiation factors

Name of this ortholog: upstream activation factor subunit UAF30
KEGG ortholog K15223
Symbol: UAF30, SPP27

Genes in model organisms:
  Drosophila melanogaster (fruit fly): Non2
  Caenorhabditis elegans (nematode): T24G10.2
  Saccharomyces cerevisiae (budding yeast): TRI1, UAF30
  Arabidopsis thaliana (thale cress): AT1G49520, AT3G19080
  Schizosaccharomyces pombe (fission yeast): spp27
  Oryza sativa japonica (Japanese rice): 107275975

References:
  Hontz RD et al. Transcription of multiple yeast ribosomal DNA genes requires targeting of UAF to the promoter by Uaf30. Mol Cell Biol 28:6709-19 (2008) doi:10.1128/MCB.00703-08
  Liu M et al. Characterization of the fission yeast ribosomal DNA binding factor: components share homology with Upstream Activating Factor and with SWI/SNF subunits. Nucleic Acids Res 30:5347-59 (2002) doi:10.1093/nar/30.24.5347
